# LDHA deficiency in glycolysis
KEGG network element N00733, Homo sapiens
Type: Variant

## Definition
Glc-6P -- GPI >> PFK >> ALDO >> GAPDH >> PGK1/2 >> (PGAM,BPGM) >> ENO1/2/3/4 >> (PKLR,PKM) >> LDHA*

## Steps
1. Glc-6P (alpha-D-Glucose 6-phosphate) is processed by GPI, then PFK (PFKL, PFKM, PFKP), then ALDO (ALDOA, ALDOB, ALDOC), then GAPDH, then PGK1/2 (PGK1, PGK2), then (PGAM,BPGM) (PGAM4, PGAM1, PGAM2, BPGM), then ENO1/2/3/4 (ENO1, ENO2, ENO3, ENO4), then (PKLR,PKM).
2. The mutant LDHA* fails to act on the product of (PKLR,PKM).

## Variants
* 3939v1 (LDHA*)  LDHA deficiency

## Metabolites
* alpha-D-Glucose 6-phosphate (C00668)

## Genes
* GPI; glucose-6-phosphate isomerase (GeneID 2821)
* PFKL; phosphofructokinase, liver type (GeneID 5211)
* PFKM; phosphofructokinase, muscle (GeneID 5213)
* PFKP; phosphofructokinase, platelet (GeneID 5214)
* ALDOA; aldolase, fructose-bisphosphate A (GeneID 226)
* ALDOB; aldolase, fructose-bisphosphate B (GeneID 229)
* ALDOC; aldolase, fructose-bisphosphate C (GeneID 230)
* GAPDH; glyceraldehyde-3-phosphate dehydrogenase (GeneID 2597)
* PGK1; phosphoglycerate kinase 1 (GeneID 5230)
* PGK2; phosphoglycerate kinase 2 (GeneID 5232)
* PGAM4; phosphoglycerate mutase family member 4 (GeneID 441531)
* PGAM1; phosphoglycerate mutase 1 (GeneID 5223)
* PGAM2; phosphoglycerate mutase 2 (GeneID 5224)
* BPGM; bisphosphoglycerate mutase (GeneID 669)
* ENO1; enolase 1 (GeneID 2023)
* ENO2; enolase 2 (GeneID 2026)
* ENO3; enolase 3 (GeneID 2027)
* ENO4; enolase 4 (GeneID 387712)
* PKLR; pyruvate kinase L/R (GeneID 5313)
* PKM; pyruvate kinase M1/2 (GeneID 5315)
* LDHA; lactate dehydrogenase A (GeneID 3939)

## Network maps
* Glycogen metabolism (nt06017)

## Diseases
* Glycogen storage disease (H00069)
* Glycogen storage disease type XI (H01946)

## References
* Maekawa M et al. Molecular characterization of genetic mutation in human lactate dehydrogenase-A (M) deficiency. Biochem Biophys Res Commun 168:677-82 (1990) PMID:2334430
